# IACS-52825
Type: synthetic organic

Targets:
- mitogen-activated protein kinase kinase kinase 12 [MAP3K12] (inhibitor, inhibition; pIC50 7.0; human; PMID 37436942)
- mitogen-activated protein kinase kinase kinase 12 [MAP3K12] (inhibitor, inhibition; pKd 8.9; human; PMID 37436942)